ymfH-xisE-intE
Escherichia coli K-12 MG1655, RegulonDB 14.5

Location: 1199679-1201380, reverse strand
Promoter sequences: the transcription start is the capital letter

Genes in order:
1. ymfH (b1142): e14 prophage; putative protein YmfH
2. xisE (b1141): e14 prophage; putative excisionase
3. intE (b1140): e14 prophage; putative integrase

Transcription units:
- ymfH, xisE, intE. Weak evidence.
